Organism: Homo sapiens
Source: CollecTRI2
Regulator class: candidate transcription cofactor
Content: signed links from curated resources and from text mining of abstracts (ExTRI2); counts in brackets are statements of an increase or a decrease

Activated targets (3):
- E2F1 (E2F transcription factor 1): ExTRI2; PMID 33883577
- GSTP1 (glutathione S-transferase pi 1): ExTRI2; PMID 34951099
- HSPB1 (heat shock protein family B (small) member 1): ExTRI2; PMID 34951099

Targets with no sign in the literature, given a positive sign by the database's default rules (1):
- DNMT1 (DNA methyltransferase 1): ExTRI2; PMID 34951099

Regulator: ALKBH4 (alkB homolog 4, lysine demethylase)
